MNXR191633: reaction in the MetaNetX namespace

Reaction: 6-hydroxypseudooxynicotine + an oxidized electron-transfer flavoprotein + H2O = 4-(6-hydroxy-pyridin-3-yl)-4-oxobutanal + a reduced electron-transfer flavoprotein + methylamine
Not balanced or not checked.
Compounds:
- 6-hydroxypseudooxynicotine (MNXM1412; chebi:58682), C10H15N2O2, charge 1, SMILES C[NH2+]CCCC(=O)C1=CN=C(O)C=C1
- an oxidized electron-transfer flavoprotein (MNXM53428; metacycM:ETF-Oxidized), C13H10N4O2*, charge -1, SMILES [*]CN1C2=CC(C)=C(C)C=C2N=C2C(=O)[N-]C(=O)N=C21
- H2O (WATER; mnx:WATER), H2O, charge 0, SMILES [H]O[H]
- 4-(6-hydroxy-pyridin-3-yl)-4-oxobutanal (MNXM147815; metacycM:CPD-17782), C9H9NO3, charge 0, SMILES O=CCCC(=O)C1=CN=C(O)C=C1
- a reduced electron-transfer flavoprotein (MNXM2229; metacycM:ETF-Reduced), C13H13N4O2*, charge 0, SMILES [*]CN1C2=C(C=C(C)C(C)=C2)NC2=C1NC(=O)NC2=O
- methylamine (MNXM255; chebi:59338), CH6N, charge 1, SMILES [H]C([H])([H])[N+]([H])([H])[H]
EC numbers: 1.4.98.M1

The same reaction in each source database:
- MetaCyc RXN-16529: 6-hydroxypseudooxynicotine + H2O + an oxidized electron-transfer flavoprotein + H+ => 4-(6-hydroxy-pyridin-3-yl)-4-oxobutanal + methylamine + a reduced electron-transfer flavoprotein
